One subsystem of iIS312_Epimastigote, a genome-scale metabolic model of Trypanosoma cruzi Dm28c: 9 reactions and 18 genes.

1. 1-phosphatidylinositol 3-kinase
   ATP C10H12N5O13P3 + 0.01 Phosphatidyl 1D myo inositol L major -> ADP C10H12N5O10P2 + H+ + 0.01 1 Phosphatidyl 1D myo inositol 3 phosphate  (cytosol)
   Genes: TCDM_00926 or TCDM_02432 or TCDM_02474 or TCDM_06681 or TCDM_07251 or TCDM_08153 or TCDM_08154

2. Myo-inositol 1-phosphatase, EC 3.1.3.25
   H2O + 1D-myo-Inositol 1-phosphate -> Myo-Inositol + Phosphate  (cytosol)
   Genes: TCDM_03084 or TCDM_05171
   Rhea 27670, 27671; KEGG R01185; MetaNetX MNXR101570

3. Phosphatidylinositol 4-kinase
   ATP C10H12N5O13P3 + 0.01 Phosphatidyl 1D myo inositol L major -> ADP C10H12N5O10P2 + H+ + 0.01 1 Phosphatidyl 1D myo inositol 4 phosphate  (cytosol)
   Genes: TCDM_02509 or TCDM_04322 or TCDM_04323

4. Phosphatidylinositol 4-phosphate 5-kinase
   ATP C10H12N5O13P3 + 0.01 1 Phosphatidyl 1D myo inositol 4 phosphate -> ADP C10H12N5O10P2 + H+ + 0.01 Phosphatidylinositol 4 5 bisphosphate  (cytosol)
   Genes: TCDM_02803 or TCDM_03667 Closed in the default model.

5. 1-phosphatidylinositol-4,5-bisphosphate phosphodiesterase
   H2O + 0.01 Phosphatidylinositol 4 5 bisphosphate -> 0.01 1 2 Diacylglycerol L major + H+ + 1D myo Inositol 1 4 5 trisphosphate  (cytosol)
   Genes: TCDM_00733 or TCDM_00734

6. Inositol-1,4,5-trisphosphate 5-phosphatase
   H2O + 1D myo Inositol 1 4 5 trisphosphate -> D myo Inositol 1 4 bisphosphate + Phosphate  (cytosol)
   Genes: TCDM_00697

7. D-myo-Inositol-1,4-bisphosphate 1-phosphohydrolase
   D myo Inositol 1 4 bisphosphate + H2O + 2 H+ -> 1D-myo-Inositol 4-phosphate + Phosphate  (cytosol)
   Genes: TCDM_08573

8. Myo-inositol 4-phosphatase
   H2O + 1D-myo-Inositol 4-phosphate -> 2 H+ + Myo-Inositol + Phosphate  (cytosol)
   Genes: TCDM_03084 or TCDM_05171

9. Myo-inositol 3-phosphatase
   H2O + 1D-myo-Inositol 3-phosphate -> 2 H+ + Myo-Inositol + Phosphate  (cytosol)
   Genes: TCDM_03084 or TCDM_05171

Subsystem: *Inositol Phosphate metabolism